MNXR196263: tricetin 3',4',5'-O-trimethyltransferase

Reaction: 2 S-adenosyl-L-homocysteine + 3',5'-di-O-methyltricetin + 2 H(+) = tricetin + 2 (S)-S-adenosyl-L-methionine
Mass and charge balanced.
Compounds:
- S-adenosyl-L-homocysteine (MNXM1102167; chebi:57856), C14H20N6O5S, charge 0, SMILES NC1=NC=NC2=C1N=CN2[C@@H]1O[C@H](CSCC[C@H]([NH3+])C(=O)[O-])[C@@H](O)[C@H]1O
- 3',5'-di-O-methyltricetin (MNXM1632; chebi:60016), C17H13O7, charge -1, SMILES COC1=CC(C2=CC(=O)C3=C(C=C([O-])C=C3O)O2)=CC(OC)=C1O
- H(+) (MNXM1; mnx:PROTON), H, charge 1, SMILES [H+]
- tricetin (MNXM1343; chebi:60045), C15H9O7, charge -1, SMILES O=C1C=C(C2=CC(O)=C(O)C(O)=C2)OC2=C1C(O)=CC([O-])=C2
- (S)-S-adenosyl-L-methionine (MNXM1363766; chebi:142094), C15H23N6O5S, charge 1, SMILES C[S@@+](CC[C@H]([NH3+])C(=O)[O-])C[C@H]1O[C@@H](N2C=NC3=C2N=CN=C3N)[C@H](O)[C@@H]1O
EC numbers: 2.1.1.169 (tricetin 3',4',5'-O-trimethyltransferase)

The same reaction in each source database:
- SABIO-RK 15530: 2 S-Adenosyl-L-methionine + Tricetin = 2 S-Adenosyl-L-homocysteine + Tricin
